Pathway: gluconeogenesis
Organism: Coxiella burnetii (strain CbuK_Q154) (Coxiella burnetii (strain Q154))

Class: Carbohydrate biosynthesis

Member: Phosphoenolpyruvate carboxykinase (ATP), gene pckA (CbuK_2142), UniProt B6J6M2, EC 4.1.1.49
  oxaloacetate + ATP = phosphoenolpyruvate + ADP + CO2 [RHEA:18617]
  Cofactors: Mn(2+)
  Location: Cytoplasm
  Function: Involved in the gluconeogenesis. Catalyzes the conversion of oxaloacetate (OAA) to phosphoenolpyruvate (PEP) through direct phosphoryl transfer between the nucleoside triphosphate and OAA.
  Evidence for the pathway: by sequence model
Member: Glucose-6-phosphate isomerase, gene pgi (CbuK_0716), UniProt B6J6S3, EC 5.3.1.9
  alpha-D-glucose 6-phosphate = beta-D-fructose 6-phosphate [RHEA:11816]
  Location: Cytoplasm
  Function: Catalyzes the reversible isomerization of glucose-6-phosphate to fructose-6-phosphate.
  Evidence for the pathway: by sequence model
